microRNA: hsa-miR-1226-5p
Species: Homo sapiens
Database: miRTarBase
Content: experimentally tested microRNA to target interactions; genes are those of the organism named

Weak evidence from CLASH, PMID 23622248 (2):
ATP6AP1, MAP3K7

Weak evidence from HITS-CLIP, PMID 23313552 (5):
- SLC2A5 (solute carrier family 2 member 5)
- GSN (gelsolin)
- DCUN1D5 (defective in cullin neddylation 1 domain containing 5)
- MTA1 (metastasis associated 1)
- TEX261 (testis expressed 261)

Weak evidence from HITS-CLIP, PMID 23824327 (3):
ANAPC1, OMA1, SCIMP

Weak evidence from HITS-CLIP, PMID 24906430 (1):
CDK15

Weak evidence from HITS-CLIP, PMID 27418678 (1):
KIF3B

Weak evidence from PAR-CLIP, PMID 20371350 (9):
- AURKA (aurora kinase A)
- MAP2K6 (mitogen-activated protein kinase kinase 6)
- MED26 (mediator complex subunit 26)
- MMP17 (matrix metallopeptidase 17)
- OGT (O-linked N-acetylglucosamine (GlcNAc) transferase)
- RRP7A (ribosomal RNA processing 7 homolog A)
- SLC7A5 (solute carrier family 7 member 5)
- VAV3 (vav guanine nucleotide exchange factor 3)
- ZNF282 (zinc finger protein 282)

Weak evidence from PAR-CLIP, PMID 21572407 (6):
- ARHGAP12 (Rho GTPase activating protein 12)
- HNRNPA0 (heterogeneous nuclear ribonucleoprotein A0)
- UBXN2B (UBX domain protein 2B)
- YIPF6 (Yip1 domain family member 6)
- RAD18 (RAD18 E3 ubiquitin protein ligase)
- KLHL15 (kelch like family member 15)

Weak evidence from PAR-CLIP, PMID 22012620 (1):
AGK

Weak evidence from PAR-CLIP, PMID 22100165 (14):
SLC25A44, SRGAP2, AGO1, SMOC1, ZDHHC3, NSUN3, ASTN1, CDH7, CASTOR2, MED30, PCP4L1, TPD52, TPST2, CHST15

Weak evidence from PAR-CLIP, PMID 22291592 (3):
CREB1 STAT5B TMEM119

Weak evidence from PAR-CLIP, PMID 23592263 (15):
CBX5, CSTF1, UBN2, ZFAND2B, MSANTD3, ARHGEF2, SUGT1, MLEC, ABCC5, BCL7B, ATXN7L3B, PHYHIP, TMEM91, EFNB1, SEPTIN8

Weak evidence from PAR-CLIP, PMID 24398324 (1):
ATG9A

Weak evidence from PAR-CLIP, PMID 26701625 (14):
- APEX1 (apurinic/apyrimidinic endodeoxyribonuclease 1)
- CACNA1H (calcium voltage-gated channel subunit alpha1 H)
- ELFN2 (extracellular leucine rich repeat and fibronectin type III domain containing 2)
- HIC2 (HIC ZBTB transcriptional repressor 2)
- HS6ST1 (heparan sulfate 6-O-sulfotransferase 1)
- KHSRP (KH-type splicing regulatory protein)
- LARP1 (La ribonucleoprotein 1, translational regulator)
- MSN (moesin)
- NFE2L1 (NFE2 like bZIP transcription factor 1)
- NFIC (nuclear factor I C)
- SLC16A3 (solute carrier family 16 member 3)
- TMEM127 (transmembrane protein 127)
- U2AF2 (U2 small nuclear RNA auxiliary factor 2)
- ZNF460 (zinc finger protein 460)

Weak evidence from PAR-CLIP, PMID 27292025 (6):
- BACE2 (beta-secretase 2)
- CBARP (CACN subunit beta associated regulatory protein)
- DRG1 (developmentally regulated GTP binding protein 1)
- G6PC3 (glucose-6-phosphatase catalytic subunit 3)
- PPP1R11 (protein phosphatase 1 regulatory inhibitor subunit 11)
- STIM1 (stromal interaction molecule 1)
